M_PPM_methoxy_mycolate__1_cyclopropanated_ring (cpd16249) in ModelSEED biochemistry

formula C95H184O16P2, charge -3, mass 1642.0

Synonyms: M_PPM_methoxy_mycolate_1_cyclopropanated_ring

Formed in:
- methoxy mycolate (1 cyclopropanated ring) + M_Polyprenyl_mannose <=> H+ + M_PPM_methoxy_mycolate__1_cyclopropanated_ring (rxn11361)
Consumed in:
- Trehalose 6-phosphate + M_PPM_methoxy_mycolate__1_cyclopropanated_ring <=> M_Polyprenyl_mannose + M_trehalose_methoxy_mycolate_phosphate_1_cyclopropanated_ring (rxn11366)